chlormidazole
Mus musculus, Comparative Toxicogenomics Database, MeSH C006971

Effects on cell and tissue processes:
- chlormidazole results in increased negative regulation of hh target transcription factor activity, in NIH 3T3 Cells (PMID 30818834)
